MNXR183421: agmatine:[tRNA(Ile2)]-cytidine34 ligase

Reaction: [tRNA(Ile2)]-cytidine34 (MNXM22233) + agmatine (MNXM328) + ATP (MNXM3) + H2O (WATER) = AMP (MNXM728294) + [tRNA(Ile2)]-2-agmatinylcytidine34 (MNXM744124) + 2 phosphate (MNXM9)
Not balanced or not checked.
Compounds:
- [tRNA(Ile2)]-cytidine34 (MNXM22233; keggC:C19722), C19H30N3O20P3*2, charge 0, SMILES [*][C@@H]1O[C@H](COP(=O)(O)O[C@H]2[C@@H](O)[C@H](N3C=CC(N)=NC3=O)O[C@@H]2COP(=O)(O)O[C@H]2[C@@H](O)[C@H]([*])O[C@@H]2COP(=O)(O)O)[C@@H](O)[C@H]1O
- agmatine (MNXM328; chebi:58145), C5H16N4, charge 2, SMILES NC(=[NH2+])NCCCC[NH3+]
- ATP (MNXM3; chebi:30616), C10H12N5O13P3, charge -4, SMILES NC1=NC=NC2=C1N=CN2[C@@H]1O[C@H](COP(=O)([O-])OP(=O)([O-])OP(=O)([O-])[O-])[C@@H](O)[C@H]1O
- H2O (WATER; mnx:WATER), H2O, charge 0, SMILES [H]O[H]
- AMP (MNXM728294; chebi:456215), C10H12N5O7P, charge -2, SMILES NC1=NC=NC2=C1N=CN2[C@@H]1O[C@H](COP(=O)([O-])[O-])[C@@H](O)[C@H]1O
- [tRNA(Ile2)]-2-agmatinylcytidine34 (MNXM744124; seedM:cpd31202)
- phosphate (MNXM9; chebi:43474), HO4P, charge -2, SMILES [H]OP(=O)([O-])[O-]
EC numbers: 6.3.4.22 (tRNA(Ile)(2)-agmatinylcytidine synthase)

The same reaction in each source database:
- ModelSEED rxn40281 (agmatine:[tRNA(Ile2)]-cytidine34 ligase): H2O + ATP + Agmatine + [tRNA(Ile2)]-cytidine34 = 2 Phosphate + AMP + 3 H+ + [tRNA(Ile2)]-2-agmatinylcytidine34
